Regulon: ModE regulon
Organism: Geobacter sp. M21
Source: RegPrecise 3
Regulator type: Transcription factor
Regulation mode: repressor (activator)
Size: 1 genes in 1 operons
Method: comparative genomics reconstruction; positions are relative to the first gene's start codon
Biological process: Molybdenum homeostasis
Effector: Molybdate
Regulator family: ModE
Regulator locus tag: GM21_2529
Regulog: ModE - Desulfuromonadales

Regulated operons:
- modE. Site: TTTCTCCATATAGGTTGTGCTATAACGATG at -136 (score 5.2). Genes: modE (GM21_2529): Molybdate-responsive transcriptional regulator ModE.
